Erythromycin
Homo sapiens, Comparative Toxicogenomics Database, MeSH D004917

Erythromycin results in increased expression of mRNA:
- ASAH1, DEPP1, FABP1, HPN, INHBE, LSS, NUPR1, WIPI1 (PMID 17175557)
- CYP3A4 (PMID 18505790)
- FOS (PMID 32454074)

Erythromycin results in decreased activity of protein:
- ABCC3, ABCC4, SLCO1B1, SLCO1B3 (PMID 39023798)
- ABCB11 (PMID 24014644)
- CYP3A4 (PMID 15466163)
- KCNH2 (PMID 24052561)

Erythromycin results in increased expression of protein:
- CD34, SELE, SELL, VCAM1 (PMID 16297520)
- CYP3A4 (PMID 18505790)
- FOS (PMID 32454074)
- ICAM1 (PMID 14729754)

Erythromycin results in decreased expression of mRNA:
- ASNS, FNDC4, NUPR1 (PMID 17175557)
- TAGLN (PMID 17567588)

Erythromycin affects the expression of mRNA:
- HLA-A, HLA-B, HLA-G (PMID 25811541)

Erythromycin results in increased activity of protein:
- CASP3 (PMID 30876886)

Erythromycin results in increased expression of:
- CYP11B2 (PMID 17822730)

Erythromycin binds to protein:
- KCNH2 (PMID 18701618)

Interactions in context:
- Erythromycin inhibits the reaction [ABCB1 protein results in increased secretion of Vinblastine] (PMID 12235267)
- Erythromycin inhibits the reaction [ABCB1 protein results in increased transport of quinidinium] (PMID 25268938)
- Erythromycin inhibits the reaction [ABCB11 protein results in increased transport of Taurocholic Acid] (PMID 24014644)
- [Erythromycin co-treated with IL1B protein] results in increased activity of CASP3 protein (PMID 30876886)
- [Erythromycin co-treated with IL6 protein] results in increased activity of CASP3 protein (PMID 30876886)
- [Erythromycin co-treated with TNF protein] results in increased activity of CASP3 protein (PMID 30876886)
- [TNF protein co-treated with IL6 protein co-treated with IL1B protein] inhibits the reaction [Erythromycin results in increased activity of CASP3 protein] (PMID 30876886)
- [Benzoyl Peroxide co-treated with Erythromycin] results in decreased activity of CAT protein (PMID 11809596)
- Erythromycin inhibits the reaction [Particulate Matter results in increased expression of CXCL8 mRNA] (PMID 23291319)
- CYP3A4 protein affects the metabolism of Erythromycin (PMID 8114683)
- CYP3A4 protein results in decreased methylation of Erythromycin (PMID 15383492, 2271712)
- CYP3A4 protein results in increased metabolism of Erythromycin (PMID 21466820)
- Erythromycin inhibits the reaction [CYP3A4 protein affects the metabolism of brotizolam] (PMID 16042670)
- Erythromycin inhibits the reaction [CYP3A4 protein results in decreased methylation of Etoposide] (PMID 8114683)
- Erythromycin inhibits the reaction [CYP3A4 protein results in decreased methylation of Teniposide] (PMID 8114683)
- Erythromycin inhibits the reaction [CYP3A4 protein results in increased hydroxylation of Testosterone] (PMID 16416302)
- Erythromycin inhibits the reaction [CYP3A4 protein results in increased oxidation of 7-benzyloxy-4-trifluoromethylcoumarin] (PMID 19299527)
- IFNA protein inhibits the reaction [CYP3A4 protein results in increased metabolism of Erythromycin] (PMID 21466820)
- CYP3A5 protein results in decreased methylation of Erythromycin (PMID 15383492)
- Erythromycin inhibits the reaction [Particulate Matter results in increased expression of HMOX1 mRNA] (PMID 23291319)
- Erythromycin inhibits the reaction [Vehicle Emissions results in increased expression of HMOX1 mRNA] (PMID 23291319)
- Erythromycin affects the reaction [KCNH2 protein results in decreased susceptibility to Doxorubicin] (PMID 16086867)
- Erythromycin binds to and results in decreased activity of KCNH2 protein (PMID 15272206)
- Erythromycin binds to and results in increased activity of MLNR protein (PMID 19374732)
- Erythromycin inhibits the reaction [Particulate Matter results in increased activity of NFE2L2 protein] (PMID 23291319)
- Erythromycin inhibits the reaction [Vehicle Emissions results in increased activity of NFE2L2 protein] (PMID 23291319)
- Erythromycin inhibits the reaction [Particulate Matter results in increased expression of NQO1 mRNA] (PMID 23291319)
- Erythromycin inhibits the reaction [Vehicle Emissions results in increased expression of NQO1 mRNA] (PMID 23291319)
- Erythromycin inhibits the reaction [SLC22A7 protein results in increased transport of Tetracycline] (PMID 15901346)

Effects on cell and tissue processes:
- Erythromycin results in decreased androgen catabolic process, in Microsomes, Liver (PMID 31102695)
- [Erythromycin results in decreased androgen catabolic process] which results in decreased hydroxylation of Testosterone, in Microsomes, Liver (PMID 31102695)
- Erythromycin affects cellular calcium ion homeostasis, in Neurons, Cell Line, Tumor (PMID 34748853)
- [Erythromycin affects cellular calcium ion homeostasis] which results in increased abundance of Calcium, in Neurons, Cell Line, Tumor (PMID 34748853)
- Erythromycin results in decreased cellular metabolic process, in Liver, Cell Line (PMID 32454074)
- Erythromycin results in decreased cellular metabolic process, in Neurons, Cell Line, Tumor (PMID 34748853)
- [Erythromycin affects efflux transmembrane transporter activity] which results in decreased export of Taurocholic Acid, in Hepatocytes, Cell Line, Tumor (PMID 30876886)
- Erythromycin affects reactive oxygen species metabolic process, in Neurons, Cell Line, Tumor (PMID 34748853)
- [Erythromycin affects reactive oxygen species metabolic process] which results in decreased abundance of Reactive Oxygen Species, in Neurons, Cell Line, Tumor (PMID 34748853)
